D-myo-inositol (1,4,5,6)-tetrakisphosphate biosynthesis

Organisms with evidence: Homo sapiens
Source: MetaCyc

Reaction steps:
1. D-myo-inositol (1,3,4)-trisphosphate + ATP => H+ + D-myo-inositol (1,3,4,6)-tetrakisphosphate + ADP (EC 2.7.1.159; 2.7.1.133-RXN)
   enzyme: inositol 1,3,4-triphosphate 6 kinase [Homo sapiens], encoded by ITPK1 (Q13572)
   enzyme: Ins(1,3,4)P3 6-kinase [Arabidopsis thaliana], encoded by ITPK1 (At5g16760)
2. D-myo-inositol (1,3,4,6)-tetrakisphosphate + ATP => H+ + D-myo-inositol 1,3,4,5,6-pentakisphosphate + ADP (EC 2.7.1.140; 2.7.1.140-RXN)
   enzyme: inositol 1,3,4,6-tetrakisphosphate 5-kinase [Homo sapiens], encoded by IPMK (Q8NFU5); located in nuclear lumen
   enzyme: inositol-1,3,4,6-tetrakis phosphate 5-kinase, gene not recorded
   enzyme: myo-inositol-1,3,4,6-tetrakisphosphate 5-kinase [Arabidopsis thaliana], encoded by IPK2β (At5g61760)
   enzyme: myo-inositol-1,3,4,-tetrakisphosphate 5-kinase [Arabidopsis thaliana], encoded by IPK2α (At5g07370)
3. D-myo-inositol (1,4,5,6)-tetrakisphosphate + ATP => H+ + D-myo-inositol 1,3,4,5,6-pentakisphosphate + ADP (EC 2.7.1.151; RXN-7162)
   enzyme: myo-inositol-1,4,5,6-tetrakrisphosphate 3-kinase [Arabidopsis thaliana], encoded by IPK2α (At5g07370)
   enzyme: myo-inositol (1,4,5,6)-tetrakisphosphate 3-phosphatase [Homo sapiens], encoded by IPMK (Q8NFU5); located in nuclear lumen
   enzyme: myo-inositol-1,4,5,6-tetratrisphosphate 3-kinase [Arabidopsis thaliana], encoded by IPK2β (At5g61760)
   enzyme: inositol-1,4,5,6-tetrakisphosphate 3-kinase [Saccharomyces cerevisiae], encoded by IPK2 (YDR173C)
   follows step 4
4. D-myo-inositol 1,3,4,5,6-pentakisphosphate + H2O => D-myo-inositol (1,4,5,6)-tetrakisphosphate + phosphate (EC 3.1.3.-; RXN-10945)
   enzyme: inositol-1,3,4,5,6-pentakisphosphate 3-phosphatase [Homo sapiens], encoded by MINPP1 (UNQ900/PRO1917); located in endoplasmic reticulum
   enzyme: inositol-1,3,4,5,6-pentakisphosphate 3-phosphatase [Salmonella enterica], encoded by sopB (STM1091)
   follows step 2

Genes (7): ITPK1, IPMK, IPK2β, IPK2α, IPK2, MINPP1, sopB

Identifier: PWY-6366
Pathway class: Cyclitol Biosynthesis
Part of: superpathway of inositol phosphate compounds
Expected taxonomic range: Eukaryota
Key reactions: inositol-1,3,4,5,6-pentakisphosphate 3-phosphatase
References: PMID 11457089, 12223481, 16293229, 9359836, 9405634, 11158563, 10720331, 1328236, 10834940, 15531582

Summary:
Like several other inositol phosphates, D-myo-inositol (1,4,5,6)-tetrakisphosphate is a second messenger molecule that plays a critical role in cellular signaling [PMID 11457089]. At micromolar concentrations it inhibits IGF-1-induced thymidine incorporation in human breast cancer cells and thus prevents the ability of these cells to grow [PMID 10834940]. It is also involved in nuclear processes since it is required for gene regulation and may control gene expression [PMID 10720331].

D-myo-inositol 1,3,4,5,6-pentakisphosphate exists in most mammalian cells at micromolar concentrations, and is considered one of two major inositol phosphates in the cell (along with 1D-myo-inositol 1,2,3,4,5,6-hexakisphosphate). Unlike in yeast, where D-myo-inositol (1,4,5,6)-tetrakisphosphate is an intermediate in the biosynthesis of D-myo-inositol 1,3,4,5,6-pentakisphosphate and 1D-myo-inositol 1,2,3,4,5,6-hexakisphosphate, the human pathway proceeds via D-myo-inositol (1,3,4,6)-tetrakisphosphate, which is phosphorylated to D-myo-inositol 1,3,4,5,6-pentakisphosphate by inositol 1,3,4,6-tetrakisphosphate 5-kinase (see 1D-myo-inositol hexakisphosphate biosynthesis II (mammalian)) [PMID 15531582]. That enzyme has a clear preference for D-myo-inositol (1,3,4,6)-tetrakisphosphate over D-myo-inositol (1,3,4,5)-tetrakisphosphate [PMID 12223481].

Multiple biochemical evidence suggests that the major source for D-myo-inositol (1,3,4,5)-tetrakisphosphate in mammals is the dephosphorylation of D-myo-inositol 1,3,4,5,6-pentakisphosphate, catalyzed by multiple inositol polyphosphate phosphatase 1 [PMID 1328236, 9359836]. Once formed, it can be deactivated by its conversion back to the petakisphosphate form by inositol 1,3,4,6-tetrakisphosphate 5-kinase, despite the lower affinity of this enzyme towards D-myo-inositol (1,3,4,5)-tetrakisphosphate [PMID 16293229].

This pathway is manipulated by the pathogen Salmonella enterica. Upon infection, the bacterium introduces the virulence factor sopB into the gastrointestinal cell. SopB is an inositol phosphatase and catalyzes the dephosphorylation of D-myo-inositol 1,3,4,5,6-pentakisphosphate to D-myo-inositol (1,4,5,6)-tetrakisphosphate. This results in an increased chloride channel activity, contributing to diarrhea in the host, and potentially facilitates bacterial entry into the cells [PMID 11158563, 9405634].
